Text mining of the figure suggests these Homo sapiens genes: CD28, CD69, CD80, TNF, GZMB, LCK, PPL, TAM, ZAP70

Caption: An integrated overview of the immunosuppressive signaling pathways involved in the interaction between exosomal PD-L1 and T cells. Tumor-derived exosomal PD-L1 can bind to PD-1 on T cells to inhibit T cell activation and cytotoxicity. Interactions between PD-L1 and PD-1 can induce phosphorylation of the cytoplasmic immunoreceptor tyrosine based inhibitory motif (ITIM) and the immunoreceptor tyrosine based switch motif (ITSM). The phosphorylated ITIM and ITSM recruit the SHP-1 and SHP-2 protein tyrosine phosphatases to attenuate activating signals of T cells. Exosomal PD-L1 blocks TCR-mediated T cell activation. Exosomal PD-L1 can deliver inhibitory signals to activate T cells by downregulating CD69, CD28, and CD80 expression on the surface of T cells. Exosomal PD-L1 inhibits CD3/CD28-triggered T cell activation signaling pathways, including CD3/CD28-induced ERK phosphorylation and NF-κB activation. Exosomal PD-L1 inhibits the proliferation, cytokine production and cytotoxicity of CD8+ T cells by inhibiting the expression of granzyme B (GzmB) and inhibiting the production of interleukin-2 (IL-2) and tumor necrosis factor (TNF). GzmB is the effector molecule of cytotoxic activity in T cells, and IL-2 and TNF can enhance cytotoxic T lymphocyte (CTL) activation and survival via the JAK1/JAK3-STAT5 pathway. Exosomal PD-L1 may also affect immunosuppression through other unknown mechanisms, which are worth further study.
Paper: The Biogenesis, Biology, and Clinical Significance of Exosomal PD-L1 in Cancer. Yanyan Tang, et al. Front Immunol. 2020;11:604. PMC7158891, Figure 3
Pathway figure: An integrated overview of the immunosuppressive signaling pathways involved in the interaction between exosomal PD-L1 and T cells
